CG2772, CG2772 gene product from transcript CG2772-RA (Drosophila melanogaster)

Lipid-related gene in the LIPID MAPS Proteome Database (LMP009013). Gene ID 33559. UniProt Q9VQQ5.

Synonyms: BcDNA:RE45077; Dmel\CG2772
Map Location: 23F3-23F3
Similarity: Belongs to the AB hydrolase superfamily. Lipase family.
GO function: hydrolase activity, acting on ester bonds (IEA)
GO process: lipid catabolic process (IEA)
Domains: Alpha/Beta hydrolase fold; Alpha/beta hydrolase fold-1; Lipase, eukaryotic; Partial AB-hydrolase lipase domain